# Undecanoic acid
KEGG compound C17715
Also called: Hendecanoic acid

Properties
  Formula: C11H22O2
  Exact mass: 186.1620
  Mol weight: 186.29

Classification
  Lipids > FA  Fatty acyls > FA01 Fatty Acids and Conjugates > FA0101 Straight chain fatty acids

Cross-references
  CAS: 112-37-8
  PubChem: 96024045
  ChEBI: 32368
  LIPIDMAPS: LMFA01010011
  KNApSAcK: C00007421
  PDB-CCD: 11A[PDBj]
  NIKKAJI: J1.993C
